Organism: Homo sapiens

Function:
Transcriptional corepressor that binds to a number of transcription factors. Inhibits the transcriptional activation mediated by CTNNB1 and TCF family members in Wnt signaling. The effects of full-length TLE family members may be modulated by association with dominant-negative AES (By similarity).

Enzyme or complex: TLE2 homodimer complex (Transducin-like enhancer protein 2, TLE2, UniProt Q04725)